Organism: Homo sapiens
Source: miRTarBase
Content: experimentally tested microRNA to target interactions; genes are those of the organism named

Repressed targets with strong evidence (1):
- KLF6 (KLF transcription factor 6): Luciferase reporter assay, Western blotting, ELISA (site UUUGAACCCAUUGUUAUAAGCU); PMID 38516774

microRNA: Hsa-miR-21-5p
